Organism: Solanum lycopersicum (Tomato) (Lycopersicon esculentum)

Member: Sesquiterpene synthase 12, gene TPS12, UniProt D5KXD2, EC 4.2.3.106, 4.2.3.-, 4.2.3.104, 4.2.3.57, 4.2.3.15, 4.2.3.113
  (2E,6E)-farnesyl diphosphate => alpha-humulene + diphosphate [RHEA:31895] PMID:20431087, PMID:21813655, PMID:21818683
  (2E,6E)-farnesyl diphosphate => (-)-(E)-beta-caryophyllene + diphosphate [RHEA:28294] PMID:20431087, PMID:21813655, PMID:21818683
  (2Z,6Z)-farnesyl diphosphate => beta-bisabolene + diphosphate [RHEA:68524] PMID:21818683
  (2E)-geranyl diphosphate => terpinolene + diphosphate [RHEA:25500] PMID:21818683
  (2E)-geranyl diphosphate => limonene + diphosphate [RHEA:68640] PMID:21818683
  (2E)-geranyl diphosphate => beta-myrcene + diphosphate [RHEA:16965] PMID:21818683
  (2E)-geranyl diphosphate => (E)-beta-ocimene + diphosphate [RHEA:32691] PMID:21818683
  (2Z,6Z)-farnesyl diphosphate => gamma-curcumene + diphosphate [RHEA:68784] PMID:21818683
  (2Z,6Z)-farnesyl diphosphate => (Z)-gamma-bisabolene + diphosphate [RHEA:68788] PMID:21818683
  Cofactors: Mg(2+), Mn(2+)
  Function: Sesquiterpene synthase involved in the biosynthesis of volatile compounds (PubMed:20431087, PubMed:21813655, PubMed:21818683). Mediates the conversion of (2E,6E)-farnesyl diphosphate (FPP) into (1E,4E,8E)-alpha-humulene and (-)-(E)-beta-caryophyllene, and of (2Z,6Z)-farnesyl diphosphate ((ZZ)-FPP) into beta-bisabolene, gamma-curcumene and (Z)-gamma-bisabolene (PubMed:20431087, PubMed:21813655, PubMed:21818683). Can act with a low efficiency as a monoterpene synthase with geranyl diphosphate (GPP) as substrate, thus producing beta-myrcene, (E)-beta-ocimene, limonene and terpinolene (PubMed:21818683).
  Evidence for the pathway: experimental (PMID:20431087, PMID:21813655, PMID:21818683)
Member: Sesquiterpene synthase 14, gene TPS14, UniProt G5CV54, EC 4.2.3.59, 4.2.3.40, 4.2.3.-
  (2Z,6Z)-farnesyl diphosphate => (E)-alpha-bisabolene + diphosphate [RHEA:68472] PMID:21813655
  (2Z,6Z)-farnesyl diphosphate => beta-bisabolene + diphosphate [RHEA:68524] PMID:21813655
  (2E,6E)-farnesyl diphosphate => beta-bisabolene + diphosphate [RHEA:68528] PMID:21813655
  (2E,6E)-farnesyl diphosphate => (Z)-gamma-bisabolene + diphosphate [RHEA:26081] PMID:21813655
  (2E,6E)-farnesyl diphosphate => (E)-gamma-bisabolene + diphosphate [RHEA:28298] PMID:21813655
  (2Z,6Z)-farnesyl diphosphate => (E)-gamma-bisabolene + diphosphate [RHEA:68468] PMID:21813655
  Cofactors: Mg(2+), Mn(2+)
  Function: Sesquiterpene synthase involved in the biosynthesis of volatile compounds (PubMed:21818683). Mediates the conversion of (2E,6E)-farnesyl diphosphate ((EE)-FPP) into beta-bisabolene, and of (2Z,6Z)-farnesyl diphosphate ((ZZ)-FPP) into alpha-bisabolene, but also smaller amounts of (Z)-gamma-bisabolene, (E)-gamma-bisabolene and nerolidol (PubMed:21813655).
  Evidence for the pathway: experimental (PMID:21818683)
Member: Sesquiterpene synthase 15, gene TPS15, UniProt P0DO46
  Cofactors: Mg(2+), Mn(2+)
  Function: Sesquiterpene synthase involved in the biosynthesis of volatile compounds (PubMed:21818683). No activity detected with geranyl diphosphate (GPP) and farnesyl diphosphate (FPP) as substrates (PubMed:21818683).
  Evidence for the pathway: experimental (PMID:21818683)
Member: Terpene synthase 16, gene TPS16, UniProt G8H5N3
  Cofactors: Mg(2+), Mn(2+)
  Function: Sesquiterpene synthase involved in the biosynthesis of volatile compounds (PubMed:21818683). No activity detected with geranyl diphosphate (GPP) and farnesyl diphosphate (FPP) as substrates (PubMed:21818683).
  Evidence for the pathway: experimental (PMID:21818683)
Member: Terpene synthase 17, gene TPS17, UniProt G5CV52, EC 4.2.3.73, 4.2.3.47, 4.2.3.106, 4.2.3.-, 4.2.3.54, 4.2.3.81, 4.2.3.15, 4.2.3.114, 4.2.3.113
  (2Z,6Z)-farnesyl diphosphate => beta-bisabolene + diphosphate [RHEA:68524] PMID:21818683
  (2E,6E)-farnesyl diphosphate => (+)-valencene + diphosphate [RHEA:29511] PMID:21818683
  (2E,6E)-farnesyl diphosphate => (E)-beta-farnesene + diphosphate [RHEA:27425] PMID:21818683
  (2E,6E)-farnesyl diphosphate => gamma-gurjunene + diphosphate [RHEA:68400] PMID:21818683
  (2Z,6Z)-farnesyl diphosphate => (E)-gamma-bisabolene + diphosphate [RHEA:68468] PMID:21818683
  (2E)-geranyl diphosphate => limonene + diphosphate [RHEA:68640] PMID:21818683
  (2E)-geranyl diphosphate => beta-myrcene + diphosphate [RHEA:16965] PMID:21818683
  (2E)-geranyl diphosphate => (E)-beta-ocimene + diphosphate [RHEA:32691] PMID:21818683
  (2E)-geranyl diphosphate => terpinolene + diphosphate [RHEA:25500] PMID:21818683
  (2E)-geranyl diphosphate => gamma-terpinene + diphosphate [RHEA:32559] PMID:21818683
  (2Z,6Z)-farnesyl diphosphate => (Z)-gamma-bisabolene + diphosphate [RHEA:68788] PMID:21818683
  (2E,6E)-farnesyl diphosphate => (1S,5S,6R)-alpha-bergamotene + diphosphate [RHEA:31427] PMID:21818683
  (2Z,6Z)-farnesyl diphosphate => (1S,5S,6S)-alpha-bergamotene + diphosphate [RHEA:30471] PMID:21818683
  Cofactors: Mg(2+), Mn(2+)
  Evidence for the pathway: experimental (PMID:21818683)
Member: (-)-camphene/tricyclene synthase, chloroplastic, gene TPS3, UniProt G1JUH1, EC 4.2.3.105, 4.2.3.117, 4.2.3.16, 4.2.3.15
  (2E)-geranyl diphosphate = tricyclene + diphosphate [RHEA:32687] PMID:21813655
  (2E)-geranyl diphosphate = (1S,4R)-camphene + diphosphate [RHEA:25484] PMID:21813655
  (2E)-geranyl diphosphate = beta-myrcene + diphosphate [RHEA:16965] PMID:21813655
  (2E)-geranyl diphosphate = (4S)-limonene + diphosphate [RHEA:12869] PMID:21813655
  Cofactors: Mg(2+), Mn(2+)
  Location: Plastid, chloroplast
  Function: Monoterpene synthase that catalyzes the formation of camphene and tricyclene from geranyl diphosphate. Also produces lower amounts of limonene and beta-myrcene, and traces of several other monoterpenoids.
Member: Sesquiterpene synthase 31, gene TPS31, UniProt G5CV46, EC 4.2.3.88
  (2E,6E)-farnesyl diphosphate => viridiflorene + diphosphate [RHEA:31811] PMID:21818683
  Cofactors: Mg(2+), Mn(2+)
  Location: Cytoplasm
  Function: Sesquiterpene synthase involved in the production of viridiflorene from (E,E)-farnesyl diphosphate (FPP) (PubMed:21818683). Has no activity with (Z,Z)-FPP (PubMed:21818683). Can act with a low efficiency as a monoterpene synthase with geranyl diphosphate as substrate (PubMed:21818683).
  Evidence for the pathway: experimental (PMID:21818683)
Member: Viridiflorene synthase, gene TPS32 (Solyc01g101180), UniProt G5CV45, EC 4.2.3.88, 4.2.3.-
  (2E,6E)-farnesyl diphosphate = viridiflorene + diphosphate [RHEA:31811] PMID:21813655
  Cofactors: Mg(2+)
  Location: Cytoplasm
Member: (R)-linalool synthase TPS5, chloroplastic, gene TPS5 (Solyc01g105890), UniProt Q1XBU5, EC 4.2.3.26
  (2E)-geranyl diphosphate + H2O = (R)-linalool + diphosphate [RHEA:15809] PMID:17440821
  (2E,6E)-farnesyl diphosphate + H2O = (6E)-nerolidol + diphosphate [RHEA:56984] PMID:17440821
  Cofactors: Mg(2+), Mn(2+)
  Location: Plastid, chloroplast
  Evidence for the pathway: curator inference
Member: Sesquiterpene synthase 9, gene TPS9, UniProt O64961, EC 4.2.3.15, 4.2.3.60, 4.2.3.-, 4.2.3.113
  (2E,6E)-farnesyl diphosphate => germacrene C + diphosphate [RHEA:28302] PMID:21818683, PMID:9482865
  (2E)-geranyl diphosphate => terpinolene + diphosphate [RHEA:25500] PMID:21818683
  (2E)-geranyl diphosphate => limonene + diphosphate [RHEA:68640] PMID:21818683
  (2E)-geranyl diphosphate => beta-myrcene + diphosphate [RHEA:16965] PMID:21818683
  (2Z,6Z)-farnesyl diphosphate => germacrene C + diphosphate [RHEA:68772] PMID:21818683
  Cofactors: Mg(2+), Mn(2+)
  Location: Cytoplasm
  Function: Involved in the biosynthesis of germacrene C, one of the most abundant sesquiterpene in the leaf oil of tomato (PubMed:11090225). Produces mainly germacrene C, but also smaller amounts of germacrene A, B and D when used with farnesyl diphosphate (FPP) as substrate; able to use both (2E,6E)-farnesyl diphosphate ((EE)-FPP) and (2Z,6Z)-farnesyl diphosphate ((ZZ)-FPP) (PubMed:21818683, PubMed:9482865). No or low activity with geranylgeranyl diphosphate (GGPP) (PubMed:9482865). Can act with a low efficiency as a monoterpene synthase with geranyl diphosphate (GPP) as substrate, thus producing beta-myrcene, limonene and terpinolene (PubMed:21818683, PubMed:9482865).
  Evidence for the pathway: experimental (PMID:21818683, PMID:9482865)

Pathway: terpenoid biosynthesis (secondary metabolite biosynthesis) in Solanum lycopersicum (Tomato) (Lycopersicon esculentum).
